Pathway: L-threonine biosynthesis
Organism: Buchnera aphidicola subsp. Acyrthosiphon pisum (strain APS) (Acyrthosiphon pisum symbiotic bacterium)

Class: Amino-acid biosynthesis

Sub-pathway: L-threonine from L-aspartate
Step 1 of 5: Bifunctional aspartokinase/homoserine dehydrogenase, gene thrA (BU194), UniProt P57290, EC 2.7.2.4, 1.1.1.3
  L-aspartate 4-semialdehyde + NADPH + H(+) => L-homoserine + NADP(+) [RHEA:15761]
  L-aspartate 4-semialdehyde + NADH + H(+) => L-homoserine + NAD(+) [RHEA:15757]
  L-aspartate + ATP => 4-phospho-L-aspartate + ADP [RHEA:23776]
  Cofactors: a metal cation
  Evidence for the pathway: by similarity
Step 2 of 5: Aspartate-semialdehyde dehydrogenase, gene asd (BU448), UniProt P57523, EC 1.2.1.11
  L-aspartate 4-semialdehyde + phosphate + NADP(+) = 4-phospho-L-aspartate + NADPH + H(+) [RHEA:24284]
  Evidence for the pathway: by sequence model
Step 3 of 5: Bifunctional aspartokinase/homoserine dehydrogenase, gene thrA (BU194), UniProt P57290, EC 2.7.2.4, 1.1.1.3
  L-aspartate 4-semialdehyde + NADPH + H(+) => L-homoserine + NADP(+) [RHEA:15761]
  L-aspartate 4-semialdehyde + NADH + H(+) => L-homoserine + NAD(+) [RHEA:15757]
  L-aspartate + ATP => 4-phospho-L-aspartate + ADP [RHEA:23776]
  Cofactors: a metal cation
  Function: Bifunctional aspartate kinase and homoserine dehydrogenase that catalyzes the first and the third steps toward the synthesis of lysine, methionine and threonine from aspartate.
  Evidence for the pathway: by similarity
Step 4 of 5: Homoserine kinase, gene thrB (BU193), UniProt O66132, EC 2.7.1.39
  L-homoserine + ATP = O-phospho-L-homoserine + ADP + H(+) [RHEA:13985]
  Location: Cytoplasm
  Function: Catalyzes the ATP-dependent phosphorylation of L-homoserine to L-homoserine phosphate.
  Evidence for the pathway: by sequence model
Step 5 of 5: Threonine synthase, gene thrC (BU192), UniProt P57289, EC 4.2.3.1
  O-phospho-L-homoserine + H2O = L-threonine + phosphate [RHEA:10840]
  Cofactors: pyridoxal 5'-phosphate
  Function: Catalyzes the gamma-elimination of phosphate from L-phosphohomoserine and the beta-addition of water to produce L-threonine.
